MNXR177824: trans-methoxy-meroacyl-AMP transferase

Reaction: a trans-methoxy-C60-meroacyl-adenylate (MNXM11197) + 2-carboxyhexacosanoyl-CoA (MNXM5459) = 2-carboxyl-cerotoyl-pks13 (MNXM478731) + trans-methoxy-meroacyl-pks13 (MNXM683738) + CoA (MNXM727276) + AMP (MNXM728294)
Not balanced or not checked.
Compounds:
- a trans-methoxy-C60-meroacyl-adenylate (MNXM11197; metacycM:CPD1G-252), C70H129N5O9P, charge -1, SMILES CCCCCCCCCCCCCCCCCCC(C)C(CCCCCCCCCCCCCCCC(C)C1CC1CCCCCCCCCCCCCCCCCC(=O)OP(=O)([O-])OC[C@H]1O[C@@H](N2C=NC3=C(N)N=CN=C32)[C@H](O)[C@@H]1O)OC
- 2-carboxyhexacosanoyl-CoA (MNXM5459; chebi:83578), C48H81N7O19P3S, charge -5, SMILES CCCCCCCCCCCCCCCCCCCCCCCCC(C(=O)[O-])C(=O)SCCNC(=O)CCNC(=O)[C@H](O)C(C)(C)COP(=O)([O-])OP(=O)([O-])OC[C@H]1O[C@@H](N2C=NC3=C2N=CN=C3N)[C@H](O)[C@@H]1OP(=O)([O-])[O-]
- 2-carboxyl-cerotoyl-pks13 (MNXM478731; seedM:cpd21913), C27H50O3*, charge -1, SMILES [*]C(=O)C(CCCCCCCCCCCCCCCCCCCCCCCC)C(=O)[O-]
- trans-methoxy-meroacyl-pks13 (MNXM683738; seedM:cpd28640)
- CoA (MNXM727276; chebi:57287), C21H32N7O16P3S, charge -4, SMILES CC(C)(COP(=O)([O-])OP(=O)([O-])OC[C@H]1O[C@@H](N2C=NC3=C2N=CN=C3N)[C@H](O)[C@@H]1OP(=O)([O-])[O-])[C@@H](O)C(=O)NCCC(=O)NCCS
- AMP (MNXM728294; chebi:456215), C10H12N5O7P, charge -2, SMILES NC1=NC=NC2=C1N=CN2[C@@H]1O[C@H](COP(=O)([O-])[O-])[C@@H](O)[C@H]1O
EC numbers: 2.1.1.-

The same reaction in each source database:
- ModelSEED rxn26614 (trans-methoxy-meroacyl-AMP transferase; RXN1G-295.c): CPD1G-252 + 2-carboxyl-cerotoyl-CoA = CoA + AMP + 2-carboxyl-cerotoyl-pks13 + trans-methoxy-meroacyl-pks13
